Eno3 (MGI:MGI:95395)
Organism: Mus musculus
Type: Gene Ontology causal activity model

Annotated activities:
- Eno3 has phosphopyruvate hydratase activity; occurs in heart [PMID 17023274]